3-(2-(3-(1-adamantyl)-4-hydroxyphenyl)-5-pyrimidinyl)-2-propenoic acid
organism not stated, Comparative Toxicogenomics Database, MeSH C556168

3-(2-(3-(1-adamantyl)-4-hydroxyphenyl)-5-pyrimidinyl)-2-propenoic acid binds to protein:
- NR0B2 (PMID 21548569)

Effects on cell and tissue processes:
- 3-(2-(3-(1-adamantyl)-4-hydroxyphenyl)-5-pyrimidinyl)-2-propenoic acid results in increased apoptotic process, in Blood, Cell Line, Tumor (PMID 21548569)
